# ELF1 (E74 like ETS transcription factor 1)

Organism: Homo sapiens
Source: HTRIdb
Content: experimentally verified transcription factor binding to human genes, grouped by technique and paper

Chromatin Immunoprecipitation, PMID 18314487 (1):
- PYGO2 (pygopus family PHD finger 2)
